HS3ST5 (HGNC:19419)
Organism: Homo sapiens
Type: Gene Ontology causal activity model
Gene products: HS3ST5

Activities:
1. [heparan sulfate]-glucosamine 3-sulfotransferase activity, enabled by HS3ST5 [PMID 12907690]
   part of: heparan sulfate proteoglycan biosynthetic process [PMID 12907690]